Subunit: IGHV3-23
Organism: Homo sapiens

Complexes listed under this subunit:
1. IGHV3-23 x2 [PDB; PDB:1ohq, PDB:3zhd, PDB:3zhk, PDB:3upc]